Relations of Homo sapiens KIF5A in Comparative Toxicogenomics Database, through Pathway Commons
Gene-to-gene relations here were derived automatically, often by joining two papers through a shared chemical. They need not mean that one gene acts on the other.

KIF5A controls consumption of ATP [PMID 24239783].
KIF5A has its expression controlled by NOG [PMID 27188386].
KIF5A is affected by 2,2',5,5'-tetrachlorobiphenyl [PMID 36804509]; 2,3,7,8-tetrachlorodibenzodioxine [PMID 27913140, 32109520]; ATP [PMID 28122263]; CGP 52608 [PMID 28238834]; Dithiothreitol [PMID 24853401]; L-cysteine [PMID 24853401]; Licochalcone B [PMID 33647349]; N(alpha)-methyl-L-tryptophan [PMID 31054353]; S-(1,2-dichlorovinyl)-L-cysteine [PMID 35811015]; atrazine [PMID 22378314]; benzo[a]pyrene [PMID 21871943, 27901495]; bis(2-ethylhexyl) phthalate [PMID 31163220]; bisphenol A [PMID 31601247]; cadmium dichloride [PMID 24239783]; carmustine [PMID 15980968]; copper(II) chloride [PMID 24853401]; dicrotophos [PMID 28302478]; dorsomorphin [PMID 27188386]; doxorubicin [PMID 29803840]; ethylene glycol bis(2-aminoethyl)tetraacetic acid [PMID 24239783, 24853401]; lipopolysaccharide [PMID 35811015]; lithium chloride [PMID 23527032]; magnesium dichloride [PMID 28122263]; methylmercury chloride [PMID 28001369]; phenylmercury acetate [PMID 26272509, 27188386].
KIF5A is affected by sodium arsenite [PMID 33939924]; tebuconazole [PMID 30458266]; urethane [PMID 28818685]; zinc dichloride [PMID 28122263].
KIF5A is in a complex with CAPRIN1; RORA.